CCNE2 (cyclin E2)
Signalling relations curated in SPIKE. Organism: Homo sapiens.

- Member of: CyclinE* (family); Cyclin E2:Cdk2 complex (complex)
- Upstream: MYC activates (+) CCNE2 by transcription regulation. MYC putative target genes [Zeller 2006, PMID 17093053]
- Upstream: SCF inhibits (-) CCNE2 by ubiquitination [Klotz 2009, PMID 19084516]
- Interacts with: ORC3 (Y2H) [PMID 15232106, 17145710]; CDK2 (Y2H) [PMID 17145710]; CDKN1A (Y2H) [PMID 17145710]